Extracellular Matrix in Calcific Aortic Valve Disease: Architecture, Dynamic and Perspectives
Extracellular Matrix in Calcific Aortic Valve Disease: Architecture, Dynamic and Perspectives. Anna Di Vito, et al. Int J Mol Sci. 2021 Jan;22(2):913. PMC7831300, F1a

Schematic representation of Calcific Aortic Valve Disease (CAVD) pathogenesis. Collagen is the predominant component of the fibrosa in healthy cardiac valves, while the spongiosa and ventricularis are mainly composed of proteoglycans (PGs) and a collagen/elastin network, respectively. (A) Initial lesions, such as endothelial damage, account for the recruitment of inflammatory elements in the valve, triggering initial microcalcification. Resident cells such as VICs and VECs as well as circulating macrophages support the calcification process via the release of extracellular vesicles. Apoptotic myofibroblasts and immunity cells favor nucleation of calcium and phosphate. The resulting inflammatory microenvironment and myofibroblasts differentiation cause extracellular matrix (ECM) remodeling, valve thickening and fibrosis. Further differentiation in osteoblasts accounts for calcification, remodeling and biomineralization or ossification. Ectopic expression of TNC is also depicted. (B) Hypoxic conditions induce the formation of new ectopic vessels which in turn support ECM remodeling via MMP- and cathepsins-dependent degradation of collagen and elastic fibers, respectively. (C) The activation of the SDF-1/CXCR4 pathway in endothelial cells further stimulates the homing of inflammatory elements (C). CXCR4, C-X-C Motif Chemokine Receptor 4; EVs, extracellular vesicles; GAG, glycosaminoglycans; SDF-1, stromal cell-derived factor 1; TNC, tenascin-C; MMPs, matrix metalloproteinases; VECs, valve endothelial cells; VEGF, vascular endothelial growth factor; VICs, vascular interstitial cells.
